A human disease entry

Genes
  RPS6KA3 (ribosomal protein S6 kinase A3)

Pathways
  MAPK signaling pathway (hsa04010)

Networks
  MAPK signaling (nt06526)

The disease described above: Coffin-Lowry syndrome
KEGG disease H00574
Category: Congenital malformation

Coffin-Lowry syndrome (CLS) is a syndromic form of X-linked mental retardation, which is characterized in male patients by psychomotor and growth retardation and various skeletal anomalies. Typical facial changes and specific clinical and radiological signs in the hand are useful aids in the diagnosis. Mutations in the RSK2 (RPS6KA3) gene cause CLS. The RPS6KA3 gene encodes RSK2 that is involved with signaling within cells.

Classification
  Human diseases in ICD-11 classification > 20 Developmental anomalies > Multiple developmental anomalies or syndromes > LD2F  Syndromes with multiple structural anomalies, without predominant body system involvement
  Pathway-based classification of diseases > Signal transduction > nt06526  MAPK signaling

Comment
  Mutation in the RPS6KA3 gene can also cause nonsyndromic X-linked mental retardation-19.

Cross-references
  ICD-11: LD2F.1Y
  MeSH: D038921
  OMIM: 303600

References
  Pereira PM et al. Coffin-Lowry syndrome. Eur J Hum Genet 18:627-33 (2010) doi:10.1038/ejhg.2009.189
  Ropers HH and Hamel BC. X-linked mental retardation. Nat Rev Genet 6:46-57 (2005) doi:10.1038/nrg1501
